MIXL1: pathway-derived functional interactions
Reactome functional interaction network. Organism: Homo sapiens.

- MIXL1 is functionally linked, without direction, to [same complex, same reaction, shared input] CTNNB1, EOMES, FOXA2, GATA4, GATA6, SMAD2, SMAD3, SMAD4, TBXT, TCF7L2.
- MIXL1 is functionally linked, without direction, to [same reaction] SOX17.